phosphoribosyl 1,2-cyclic phosphate 1,2-diphosphodiesterase
Rhea reaction RHEA:41612

Enzyme classification: EC 3.1.4.57, phosphoribosyl 1,2-cyclic phosphate 1,2-diphosphodiesterase
Equation: alpha-D-ribose 1,2-cyclic phosphate 5-phosphate + H2O = D-ribose 2,5-bisphosphate + H(+)
Left side:
- alpha-D-ribose 1,2-cyclic phosphate 5-phosphate [5-phosphonato-α-D-ribose cyclic-1,2-phosphate(3−)]: CHEBI:68687; formula C5H7O10P2, charge -3; SMILES O=P([O-])([O-])OC[C@H]1O[C@@H]2OP(=O)([O-])O[C@@H]2[C@@H]1O
- H2O [water]: CHEBI:15377; formula H2O, charge 0; SMILES O
Right side:
- D-ribose 2,5-bisphosphate [D-ribofuranose-2,5-bisphosphate(4−)]: CHEBI:78345; formula C5H8O11P2, charge -4; SMILES O=P([O-])([O-])OC[C@H]1OC(O)[C@H](OP(=O)([O-])[O-])[C@@H]1O
- H(+) [hydron]: CHEBI:15378; formula H, charge 1; SMILES [H+]
Reaction SMILES (left to right): O=P([O-])([O-])OC[C@H]1O[C@@H]2OP(=O)([O-])O[C@@H]2[C@@H]1O.[H]O[H]>>O=P([O-])([O-])OC[C@H]1OC(O)[C@H](OP(=O)([O-])[O-])[C@@H]1O.[H+]
Status: approved, chemically balanced.
Gene Ontology function: GO:0102561 phosphoribosyl 1,2-cyclic phosphate 1,2-diphosphodiesterase activity
Cross-references: MetaCyc RXN-14995

Enzymes curated in Swiss-Prot (1 proteins, 1 organisms):
- Eggerthella lenta (strain ATCC 25559 / DSM 2243 / CCUG 17323 / JCM 9979 / KCTC 3265 / NCTC 11813 / VPI 0255 / 1899 B) (Eubacterium lentum): phnPP, Phosphoribosyl 1,2-cyclic phosphate 1,2-diphosphodiesterase (C8WJZ5; experimental; PMID:24147537)

Literature: PMID:24147537
